Reaction: O2 + N,N,N',N'-Tetramethyl-p-phenylenediamine <-> 2 H2O + Oxidized N,N,N',N'-Tetramethyl-p-phenylenediamine (SABIO-RK)

Streptomyces coelicolor: laccase (EC 1.10.3.2), SCO6712 (Q9XAL8). Source: Involvement of Tyr108 in the enzyme mechanism of the small laccase from Streptomyces coelicolor (PMID 23094962).
  O2 + N,N,N',N'-Tetramethyl-p-phenylenediamine => Oxidized N,N,N',N'-Tetramethyl-p-phenylenediamine + H2O; cofactor Cu2+; rate law Michaelis-Menten; recombinant; pH 6, 22 °C; concentration(O2) 0.0013 M, kcat/Km(N,N,N',N'-Tetramethyl-p-phenylenediamine) 3.2e+05 ± 4e+04 M^-1 s^-1, concentration(unknown compound) 1.5e-08 to 5e-08 M, concentration(N,N,N',N'-Tetramethyl-p-phenylenediamine) 0 to 0.01 M, kcat 315 ± 9 s^-1
  N,N,N',N'-Tetramethyl-p-phenylenediamine + O2 => H2O + Oxidized N,N,N',N'-Tetramethyl-p-phenylenediamine; cofactor Cu2+
  O2 + N,N,N',N'-Tetramethyl-p-phenylenediamine => H2O + Oxidized N,N,N',N'-Tetramethyl-p-phenylenediamine; cofactor Cu2+
  O2 + N,N,N',N'-Tetramethyl-p-phenylenediamine => H2O + Oxidized N,N,N',N'-Tetramethyl-p-phenylenediamine; cofactor Cu2+; rate law Michaelis-Menten; recombinant; pH 6, 22 °C; concentration(unknown compound) 1.5e-08 to 5e-08 M, kcat/Km(O2) 2.8e+05 ± 2e+04 M^-1 s^-1, concentration(O2) 0 to 0.0013 M, concentration(N,N,N',N'-Tetramethyl-p-phenylenediamine) 0.01 M, kcat 90 ± 3 s^-1